MetaCyc pathway: methylwyosine biosynthesis

4 reactions in ModelSEED biochemistry, ordered through shared intermediates.

1. rxn45746 | unnamed reaction | S-Adenosyl-L-methionine + 16S-rRNA-guanine-1207 <=> S-Adenosyl-homocysteine + H+ + tRNA containing N1-methylguanine | EC 2.1.1.228
2. rxn44895 | unnamed reaction | S-Adenosyl-L-methionine + Pyruvate + tRNA containing N1-methylguanine <=> H2O + CO2 + L-Methionine + 5'-Deoxyadenosine + tRNAPhe-Containing-4-demethylwyosine-37 | EC 4.1.3.44
3. rxn46971 | unnamed reaction | S-Adenosyl-L-methionine + tRNAPhe-Containing-4-demethylwyosine-37 <=> S-Adenosyl-homocysteine + H+ + tRNAPhe-Containing-isowyosine-37
4. rxn41479 | unnamed reaction | S-Adenosyl-L-methionine + tRNAPhe-Containing-isowyosine-37 <=> S-Adenosyl-homocysteine + H+ + tRNAPhe-Containing-methylwyosine-37

Classes: Nucleic Acid Processing; Macromolecule Modification